DRG2 (developmentally regulated GTP binding protein 2)
Signalling relations curated in SPIKE. Organism: Homo sapiens.

- Interacts with: RWDD1 (IP) [PMID 16189514]